Aroclors
Rattus norvegicus, Comparative Toxicogenomics Database, MeSH D001140

Aroclors results in increased expression of protein:
- Cyp1a2, Cyp2b3, CYP2C9, CYP3A4 (PMID 29162470)

Effects on cell and tissue processes:
- [Aroclors co-treated with Glutathione co-treated with Uridine Diphosphate Glucuronic Acid co-treated with Phosphoadenosine Phosphosulfate] results in increased xenobiotic metabolic process, in Microsomes, Liver (PMID 29162470)
- Aroclors results in increased xenobiotic metabolic process, in Microsomes, Liver (PMID 29162470)
